Zinc transporter 8 (gene SLC30A8, UniProt Q8IWU4, HMDBP12042, locus 8q24.11); also called ZnT-8, Solute carrier family 30 member 8

Organism: Homo sapiens
Specific function: Facilitates the accumulation of zinc from the cytoplasm into intracellular vesicles, being a zinc-efflux transporter. May be a major component for providing zinc to insulin maturation and/or storage processes in insulin-secreting pancreatic beta-cells.

Gene Ontology:
Biological process: regulation of vesicle-mediated transport; sequestering of zinc ion; regulation of sequestering of zinc ion; positive regulation of insulin secretion; insulin secretion; response to interferon-gamma; response to glucose stimulus; response to interleukin-1
Cellular component: secretory granule membrane; transport vesicle membrane; integral to membrane; plasma membrane
Molecular function: protein homodimerization activity; zinc ion transmembrane transporter activity; zinc ion binding